Reaction catalysed:
- L-selenocysteine + AH2 = hydrogenselenide + L-alanine + A + H(+)
Rhea reactions: L-selenocysteine + AH2 = hydrogenselenide + L-alanine + A + H(+) (RHEA:11632)
Cofactors recorded on its proteins: pyridoxal 5'-phosphate (67)
Pathways recorded on its proteins:
- Cofactor biosynthesis; iron-sulfur cluster biosynthesis (59)

Swiss-Prot proteins (67 in 66 organisms):
- Arabidopsis thaliana (Mouse-ear cress): NFS2 (Q93WX6)
- Bos taurus (Bovine): SCLY (A2VDS1)
- Citrobacter koseri (strain ATCC BAA-895 / CDC 4225-83 / SGSC4696): sufS (A8AH80)
- Cronobacter sakazakii (strain ATCC BAA-894) (Enterobacter sakazakii): sufS (A7MF59)
- Dickeya dadantii (strain 3937) (Erwinia chrysanthemi (strain 3937)): sufS (Q9EXP2)
- Enterobacter sp. (strain 638): sufS (A4W9R3)
- Escherichia coli (strain 55989 / EAEC): sufS (B7L5N2)
- Escherichia coli (strain ATCC 8739 / DSM 1576 / NBRC 3972 / NCIMB 8545 / WDCM 00012 / Crooks): sufS (B1IQ76)
- Escherichia coli (strain K12 / DH10B): sufS (B1XFY8)
- Escherichia coli (strain K12 / MC4100 / BW2952): sufS (C4ZYE2)
- Escherichia coli (strain K12): csdA (Q46925), sufS (P77444)
- Escherichia coli (strain SE11): sufS (B6IBB9)
- Escherichia coli (strain SMS-3-5 / SECEC): sufS (B1LE56)
- Escherichia coli (strain UTI89 / UPEC): sufS (Q1RBB6)
- Escherichia coli O127:H6 (strain E2348/69 / EPEC): sufS (B7US19)
- Escherichia coli O139:H28 (strain E24377A / ETEC): sufS (A7ZME5)
- Escherichia coli O157:H7: sufS (Q7ADI4)
- Escherichia coli O157:H7 (strain EC4115 / EHEC): sufS (B5Z4B3)
- Escherichia coli O17:K52:H18 (strain UMN026 / ExPEC): sufS (B7N516)
- Escherichia coli O1:K1 / APEC: sufS (A1ABL8)
- Escherichia coli O45:K1 (strain S88 / ExPEC): sufS (B7MA32)
- Escherichia coli O6:H1 (strain CFT073 / ATCC 700928 / UPEC): sufS (Q8FH54)
- Escherichia coli O6:K15:H31 (strain 536 / UPEC): sufS (Q0THE9)
- Escherichia coli O7:K1 (strain IAI39 / ExPEC): sufS (B7NTV6)
- Escherichia coli O8 (strain IAI1): sufS (B7M0N5)
- Escherichia coli O81 (strain ED1a): sufS (B7MV59)
- Escherichia coli O9:H4 (strain HS): sufS (A8A0M6)
- Escherichia fergusonii (strain ATCC 35469 / DSM 13698 / CCUG 18766 / IAM 14443 / JCM 21226 / LMG 7866 / NBRC 102419 / NCTC 12128 / CDC 0568-73): sufS (B7LQ96)
- Haloferax volcanii (strain ATCC 29605 / DSM 3757 / JCM 8879 / NBRC 14742 / NCIMB 2012 / VKM B-1768 / DS2) (Halobacterium volcanii): sufS (D4GYV5)
- Homo sapiens (Human): SCLY (Q96I15)
- Klebsiella pneumoniae subsp. pneumoniae (strain ATCC 700721 / MGH 78578): sufS (A6TAE4)
- Klebsiella variicola (strain 342) (Klebsiella pneumoniae): sufS (B5XQH2)
- Mus musculus (Mouse): Scly (Q9JLI6)
- Pectobacterium atrosepticum (strain SCRI 1043 / ATCC BAA-672) (Erwinia carotovora subsp. atroseptica): sufS (Q6D625)
- Pectobacterium carotovorum subsp. carotovorum (strain PC1): sufS (C6DKM6)
- Photorhabdus laumondii subsp. laumondii (strain DSM 15139 / CIP 105565 / TT01) (Photorhabdus luminescens subsp. laumondii): sufS (Q7N3U5)
- Rattus norvegicus (Rat): Scly (Q68FT9)
- Salmonella agona (strain SL483): sufS (B5F7C4)
- Salmonella arizonae (strain ATCC BAA-731 / CDC346-86 / RSK2980): sufS (A9MEP3)
- Salmonella choleraesuis (strain SC-B67): sufS (Q57PR2)
- Salmonella dublin (strain CT_02021853): sufS (B5FIM3)
- Salmonella enteritidis PT4 (strain P125109): sufS (B5QVS9)
- Salmonella gallinarum (strain 287/91 / NCTC 13346): sufS (B5RAT4)
- Salmonella heidelberg (strain SL476): sufS (B4TGK9)
- Salmonella newport (strain SL254): sufS (B4T4R6)
- Salmonella paratyphi B (strain ATCC BAA-1250 / SPB7): sufS (A9N142)
- Salmonella schwarzengrund (strain CVM19633): sufS (B4TUT5)
- Salmonella typhi: sufS (Q8XF77)
- Salmonella typhimurium (strain LT2 / SGSC1412 / ATCC 700720): sufS (Q7CQN5)
- Serratia proteamaculans (strain 568): sufS (A8GDU4)
- Shigella boydii serotype 18 (strain CDC 3083-94 / BS512): sufS (B2U2I4)
- Shigella boydii serotype 4 (strain Sb227): sufS (Q321D9)
- Shigella flexneri: sufS (Q7UAH4)
- Shigella sonnei (strain Ss046): sufS (Q3Z233)
- Wigglesworthia glossinidia brevipalpis: sufS (Q8D2J7)
- Xenopus laevis (African clawed frog): scly (Q66IQ6)
- Xenopus tropicalis (Western clawed frog) (Silurana tropicalis): scly (Q5U4Q9)
- Yersinia pestis: sufS (Q8D0M6)
- Yersinia pestis (strain Pestoides F): sufS (A4TIP2)
- Yersinia pestis bv. Antiqua (strain Angola): sufS (A9QZC9)
- Yersinia pestis bv. Antiqua (strain Antiqua): sufS (Q1C761)
- Yersinia pestis bv. Antiqua (strain Nepal516): sufS (Q1CIJ6)
- Yersinia pseudotuberculosis serotype I (strain IP32953): sufS (Q66A22)
- Yersinia pseudotuberculosis serotype IB (strain PB1/+): sufS (B2K5J4)
- Yersinia pseudotuberculosis serotype O:1b (strain IP 31758): sufS (A7FHJ2)
- Yersinia pseudotuberculosis serotype O:3 (strain YPIII): sufS (B1JJ48)

This is EC 4.4.1.16, selenocysteine lyase.
Other names: selenocysteine beta-lyase; selenocysteine reductase
Class: Lyases (EC 4.-.-.-) > Carbon-sulfur lyases (EC 4.4.-.-) > Carbon-sulfur lyases (EC 4.4.1.-)
Comments:
- Dithiothreitol or 2-sulfanylethan-1-ol (2-mercaptoethanol) can act as the reducing agent in the reaction.
- The enzyme from animals does not act on cysteine, serine or chloroalanine, while the enzyme from bacteria shows activity with cysteine (cf. EC 2.8.1.7).
